Kinetic measurements of one enzymatic reaction
Agrobacterium tumefaciens: pterin deaminase (EC 3.5.4.11), codAch2 (B9J8S0). Source: Assignment of pterin deaminase activity to an enzyme of unknown function guided by homology modeling and docking (PMID 23256477).
  forward direction; recombinant; pH 7.7; Km(Pterin-7-carboxylate) 1.3e-05 ± 1e-06 M, kcat 48 ± 2 s^-1, kcat/Km(Pterin-7-carboxylate) 3.7e+06 M^-1 s^-1

Reaction: H2O + Pterin-7-carboxylate <-> NH3 + 2,4-Dihydroxy-7-carboxypteridine (SABIO-RK)